Brevicolline
KEGG compound C09083

Properties:
Formula: C17H19N3
Exact mass: 265.1579
Mol weight: 265.35

Classification:
Phytochemical compounds > Alkaloids > Alkaloids derived from tryptophan and anthranilic acid > Indole alkaloids

Cross-references:
CAS: 20069-02-7
PubChem: 11275
ChEBI: 3174
KNApSAcK: C00001694
J-GLOBAL: J16.635I
